Carbon Tetrachloride (part 2 of 15)
Mus musculus, Comparative Toxicogenomics Database, MeSH D002251

- Aadac, Aadat, Aamdc, Aass, Abat, Abcb11, Abcc3, Abcc6, Abcd3, Abcg5, Abhd14b, Abhd15, Abhd3, Acaa1a, Acaa1b, Acacb, Acat2, Acbd5, Acot13, Acox1, Acsl1, Acsm1, Acsm3, Acsm5, Acss2, Adh4, Adhfe1, Adi1, Adss1, Afmid, Agtr1a, Agxt, Agxt2, Ahr, Akr1c14, Akr1c20, Akr1d1, Alas2, Aldh1a7, Aldh1l1, Aldh3a2, Aldh6a1, Aldh8a1, Amacr, Amdhd1, Angptl3, Anks4b, Anp32a, Aox3, Aph1a, Apol7a, Aqp8, Arl4a, Arl4d, Arrdc3, Aspa, Aspdh, Aspg, Atg10, Atosa, Avpr1a, Baat, Bbox1, Bckdha, Bco2, Bdh2, Bhmt, Bhmt2, Bphl, C2, C6, C8b, Camk1d, Ca1, Ca5a, Ca8, Carmil1, Ccs, Cdc14b, Cela1, Ces1d, Ces1e, Ces1f, Ces1g, Ces2b, Cfhr1, Cfhr2, Chac2, Chpt1, Cib2, Cisd1, Clcn2, Clec2d, Clec2h, Clpx, Cmah, Cmbl, Cnmd, Coasy, Col18a1, Coq8a, Cpn2, Csrp3, Cth, Cxcr2, Cyb5r3, Cyp26a1, Cyp2c23, Cyp2c70, Cyp2f2, Cyp2j9, Cyp4a14, Cyp4f13, Cyp4f14, Cyp4f15, Cyp7b1, Dapk1, Dcaf11, Dclk3, Dct, Dcxr, Ddah1, Ddc, Ddo, Decr2, Dexi, Dhcr7, Dhdh, Dhrs3, Dhtkd1, Dio1, Dmgdh, Dnase2b, Dpp4, Dpyd, Dpys, Ebpl, Echdc1, Elovl3, Elovl6, Emc9, Enho, Enpp3, Ephx2, Ethe1, Etnk2, Etnppl, F11, F13b, F7 (PMID 27339419)
- Fads1, Fah, Fahd1, Mims1, Fam47e, Fam89a, Fasn, Fbxo21, Fggy, Fitm1, Fmo1, Fmo5, Fpgs, Ftcd, Fyco1, G0s2, G6pc1, Gabarapl1, Galm, Gamt, Gas1, Gas2, Gcdh, Gch1, Gchfr, Gck, Ggact, Ghr, Glo1, Gls2, Gnmt, Got1, Gpcpd1, Gphn, Gpr155, Grb7, Grem2, Gsta3, Gstk1, Gstm4, Gstm6, Gstm7, Gstt1, Gstt3, Gstz1, Gulo, Gys2, Haao, Hacl1, Hadh, Hal, Hamp2, Hdac5, Hebp1, Hes6, Hgd, Hgfac, Hibadh, Hibch, Hjv, Hmgcr, Hmgcs2, Hnmt, Hpd, Hpgd, Hsd11b1, Hsd17b2, Hsd17b6, Hsd3b2, Hsd3b3, Hsd3b7, Hspb1, Hyi, Hykk, Ido2, Ift70b, Igfals, Igfbp2, Il18, Inca1, Inmt, Insig1, Isoc2b, Ivd, Iyd, Kcnn2, Keg1, Klf12, Klf15, Klkb1, Kmo, Kynu, L3hypdh, Lactb, Lama3, Lgalsl, Lin37, Lin7a, Lpin1, Lppos, Lrit1, Lrit2, Macrod1, Mafb, Maob, Mcc, Mcee, Mfsd2a, Slc60a2a, Mgam, Mipep, Mlxipl, Mmut, Mnd1, Mreg, Msrb1, Mtarc1, Mthfd1, Mup5, N4bp2l1, Naprt, Nat8, Nat8f1, Nat8f5, Ndrg2, Neb, Nipsnap1, Nit2, Nlrp12, Nlrp6, Nmrk1, Nox4, Npr2, Nqo2, Nr0b2, Nr1h4, Nr1i3, Nrep, Nudt7, Nxpe2, Nxpe4, Nxt2, Ociad2, Olfml1, Olig1, Otc, Oxld1, Pank1, Papss2, Pbld1 (PMID 27339419)
- Pbld2, Pcmtd2, Pdcd4, Pdk1, Pdk2, Pecr, Phyhd1, Pigr, Pipox, Pla1a, Plpp3, Plscr2, Pm20d1, Pmvk, Pnkd, Ppara, Ppargc1b, Ppm1k, Ppp1r3b, Ppp1r3g, Prxl2a, Psen2, Ptprd, Pts, Pxmp2, Pygl, Qdpr, Rarres2, Rdh16, Retsat, Rgn, Rgs16, Rnf125, Rnf152, Ropn1l, Rorc, Saa4, Sardh, Sbk1, Sc5d, Scd1, Scnn1a, Sdr42e1, Sdr9c7, Sds, Sec14l2, Selenbp1, Selenoo, Sema4g, Sephs2, Serpina12, Serpina6, Serpine2, Serpinf1, Shmt1, Sirt3, Slc16a12, Slc16a2, Slc17a2, Slc1a2, Slc22a7, Slc25a10, Slc25a16, Slc25a23, Slc25a47, Slc26a1, Slc27a5, Slc29a1, Slc2a2, Slc37a4, Slc38a3, Slc38a4, Slc46a3, Slc47a1, Slco1b2, Slco2b1, Smim19, Snrk, Sntg2, Spns2, Spp2, Spsb4, Srd5a1, Srebf1, Stard4, Sucnr1, Sugct, Sult1b1, Sult1c2, Sult1d1, Sult2a8, Suox, Susd4, Tcea3, Tdo2, Tecr, Tenm3, Tfpi2, Thrsp, Timd2, Tk1, Tlcd2, Tm7sf2, Tmem14a, Tmem25, Tmem53, Tmprss6, Tmt1a, Tprkb, Tsc22d1, Tsc22d3, Ttc36, Ttc39c, Ube2h, Ugt2a3, Ugt2b1, Ugt2b38, Ugt3a2, Ulk2, Uox, Upb1, Upp2, Uroc1, Usp2, Vnn1, Vps51, Zfand4, Zmat1 (PMID 27339419)
- Aard, Aatk, Abca3, Abca8a, Abcc9, Abce1, Abhd11, Abhd14a, Abi2, Abi3bp, Abtb3, Acaa2, Acap1, Acsl3, Acsl4, Actg2, Actl6a, Actr3b, Adam15, Adamts1, Adamts2, Add3, Adra1b, Adra2b, Ahctf1, Alad, Alg14, Alpl, Amigo1, Angpt1, Angptl2, Angptl6, Ank3, Ankrd12, Ankrd28, Anpep, Aox1, Apbb1, Aplp2, App, Arap3, Arhgap28, Arhgap6, Arhgef6, Art3, As3mt, Asb13, Asb4, Asph, Ass1, Atf1, Atp8b1, Atp9a, Atrnl1, Bace2, Baiap2, Bambi, Bcap29, Bcl6, Bco1, Bdkrb2, Blvrb, Bmp2, Bmp5, Cachd1, Calcrl, Calml4, Camk1, Camkk2, Capn5, Ccbe1, Ccdc3, Ccdc39, Ccnd1, Ccpg1, Cd151, Cd47, Cd68, Cd82, Cdkl2, Cdr2l, Cebpa, Cenatac, Cetn4, Chst1, Cic, Clec14a, Cln3, Cnbp, Col14a1, Colec11, Cox4i1, Cpsf2, Creg1, Cry1, Csad, Csnk1e, Cst3, Cstf2, Ctbs, Ctdp1, Ctsb, Ctso, Cxcl1, Cxcl12, Cxcl2, Cyp20a1, Cyp27a1, Cyp2d22, Cyp2j6, Cyp4v3, Ddx46, Dennd2a, Deptor, Dhfr, Dlc1, Dnase2a, Dock10, Dock9, Dtx2, Dzip1, Ece1, Echdc3, Ecm1, Ednra, Ednrb, Efemp1, Ehd3, Eif2ak2, Eif4e3, Elf1, Eng, Eno2, Enpp5, Epb41l1, Epb41l2, Epc1, Ephx1, Eps8, Ercc8, Esam, Esr1, Ets1, Ets2, Exosc8, Ezh1, F11r, Fam234a, Fbxl2, Fbxl3 (PMID 17484886)
- Fbxo25, Fchsd2, Fcna, Fer, Fgf1, Fgf12, Fgfr1, Fgfr2, Fktn, Flt3l, Gclm, H2aj, Hmbox1, Lifr, Lin54, Nampt, Nlrc5, Noc3l, Oaf, Pcif1, Phf11d, Ppip5k1, Prex2, Pxylp1, Rigi, Rsrp1, Rufy3, S1pr3, Slc38a6, Slc46a1, Snrnp200, Srcap, Synm, Tle5, Tmem141, Tmem204, Tspo, Zfp971 (PMID 17484886)
- Adgrf1, Adh6-ps1, Cyp2a4, Cyp2c37, Cyp2c50, Cyp2c54, Cyp2c67, Cyp2c69, Cyp2u1, Cyp4a12a, Cyp4a12b, Egfr, Glns-ps1, Hsd17b7, Hsd3b5, Hsph1, Hyou1, Lhpp, Ly96, Mup1, Mup21, Mup6, Mup-ps1, Mup-ps10, Mup-ps11, Mup-ps12, Mup-ps13, Mup-ps14, Mup-ps15, Mup-ps16, Mup-ps18, Mup-ps2, Mup-ps3, Mup-ps4, Mup-ps6, Mup-ps7, Mup-ps8, Mup-ps9, Onecut1, Plbd1, Saa1, Saa2, Slc17a3, Slc22a28, Slc22a30, Slc25a25, Snora30, Snord13, Ugt3a1, Zfp445 (PMID 29987408)
- Acadvl, Afap1l2, Bmp7, Cd33, Cdh13, Cirbp, Cts7, Cul9, Cyp2c38, Drd2, Erich2, Foxf1, Hspg2, Iqce, Kctd5, Klra19, Lca5l, Lgals8, Manbal, Mir155, Mroh2a, Naaladl2, Ngp, Parm1, Pex5, Ppp1r2-ps9, Prpf18, Rabl3, Rcn3, Sec22a, Srsf9, Tbc1d19, Thnsl1, Tmem175, Usp20, Vgll2 (PMID 25270620)
- Hmox1, Nfe2l2, Prdx1, Prdx2, Prdx3, Prdx5, Prdx6, Txn1, Txn2, Txnrd1, Txnrd2 (PMID 25471833)
- Grem1, Il4, Il5, Itgb6, Snai1, Timp1 (PMID 25827057)
- Bnip3, Ca3, Cyp1a2, Il1rap, Pah (PMID 17084009)
- Cyp2j5, Lipc, Mgst1, Sult1a1, Ugt2b35 (PMID 15056808)
- Mir30a, Mir30b, Mir30d, Mir30e, Smad7 (PMID 25912033)
- Asl, Cps1, Gls, Oat (PMID 26639393)
- Acta2, Col1a1, Tgfb1 (PMID 17640975)
- Cat, Sod1, Sod2 (PMID 21725986)
- Slc10a1, Slco1a1, Slco1a4 (PMID 15496496)
- Bax, Mmp2 (PMID 29250925)
- Cyp2r1, Gc (PMID 24381012)
- Cyp7a1, Cyp8b1 (PMID 25747392)
- Fgb, Fgg (PMID 26921287)
- Fn1, Mir203 (PMID 32659284)
- Gpx2, Sod3 (PMID 23341968)
- Iqgap1, Mir137 (PMID 34224798)
- Selenbp2, Serpina3k (PMID 17109383)
- Actb (PMID 18395095)
- Aldh2 (PMID 31870920)
- Arg1 (PMID 24639359)
- Bcl2 (PMID 23279844)
- Cyp2e1 (PMID 12759355)
- Fmo3 (PMID 25193093)
- Gclc (PMID 27477297)
- Glp1r (PMID 32956689)
- Glul (PMID 25566828)
- Gpx1 (PMID 25432964)
- Gsk3b (PMID 33640489)
- Hdac11 (PMID 27396813)
- Mir122 (PMID 30538632)
- Mir1247 (PMID 28285099)
- Mir200a (PMID 33069761)
- Mir29b-1 (PMID 39800144)
- Mmp13 (PMID 17976157)
- Mrc1 (PMID 29033935)
- Nos3 (PMID 18429990)
- Nqo1 (PMID 29964319)
- Pck1 (PMID 12730884)
- Polb (PMID 23288052)
- Pparg (PMID 28428136)
- Septin9 (PMID 27939986)

Carbon Tetrachloride affects the expression of mRNA:
- Abhd14b, Abhd17c, Acad11, Adamtsl4, Adgrg6, Agfg2, Alcam, Ano1, Apbb2, Apol9b, Arsj, Atrx, Rad54l, Bbip1, Bmi1, Cad, Cadm1, Cadm3, Camk2n1, Cavin2, Ccdc50, Ccdc80, Ccdc82, Ccn3, Ccn4, Ccn5, Ccnyl1, Cdk14, Cdt1, Cenpi, Cenpk, Cenpn, Cenpp, Cep55, Cers6, Cfap251, Cfb, Chac1, Chchd10, Cmbl, Cmpk2, Cmtr1, Col3a1, Cpd, Cpq, Crct1, Creld2, Ctr9, Ctsa, Cxcl3, Dag1, Dagla, Dchs1, Ddr1, Dscc1, Dynlt3, Endod1, Epha3, Erap1, Eri1, Esd, Exd1, Exoc4, Ezr, Fam107b, Fam114a1, Fn1, Folr1, Foxp1, Fry, Fscn1, Fstl3, Fuca1, Fuca2, Fxr1, Fzd2, Fzd6, Gab1, Gabbr1, Gabra3, Gadd45b, Gas1, Gas5, Gas6, Gas7, Gata4, Gatad2b, Gbe1, Gbp2, Gbp4, Gbp6, Gc, Gcat, Gclc, Gclm, Gcn1, Gcnt2, Gda, Gdf2, Gdpd5, Gem, Ghr, Gins2, Gja1, Gja4, Gla, Glipr1, Glipr2, Glis2, Glis3, Glt8d2, Gm2a, Gmnn, Gmppb, Gmpr, Gna13, Gna14, Gnai1, Gnb5, Gp1bb, Gpam, Gpc1, Gpc4, Gpc6, Gphn, Gpnmb, Gpr155, Gpr176, Gpr27, Gpr39, Gpr85, Gprc5b, Grap, Grb10, Grb14, Grcc10, Gria4, Gsr, Gsta1, Gsta2, Gsta3, Gsta4, Gstm4, Gstp1, Gstt1, Gtf2h5, Gtf3c6, Gt(ROSA)26Sor, Gulp1, Gyg1, H2ac23 (PMID 17484886)
- H2bc22, H2bc4, H2-D1, H2-K1, H2-Q1, H2-Q6, H2-Q8, H3c14, H3c15, H60a, Hacd4, Haghl, Hamp, Haspin, Hcfc1r1, Hdac5, Hdgf, Hells, Helz, Heph, Hgf, Hhip, Higd1a, Higd2a, Hipk2, Hira, Hivep3, Hk2, Hlf, Hlx, Hmgn2, Hmgn3, Hmmr, Hnrnpa3, Hnrnpdl, Hoxb3, Hp, Hpse, Hpx, Hs3st3b1, Hs6st2, Hsd11b1, Hspa1a, Hspb1, Hspb2, Hspb6, Hspb7, Htr2b, Ica1, Id1, Ier5l, Ifi202b, Ifi203, Ifi204, Ifi44l, Ifi47, Ifih1, Ifitm3, Ifrd2, Igf1, Igfbp3, Igfbp4, Igfbp6, Igsf3, Il13ra1, Il15ra, Il1r1, Il1rap, Il2rg, Il34, Il6, Incenp, Iqgap3, Irag1, Irak1, Irf7, Irf9, Irs1, Isy1, Itga1, Itga3, Itga8, Itgav, Itgb1, Itgb5, Itm2a, Itm2c, Itsn1, Ivns1abp, Jade1, Jade2, Jak2, Jam3, Jph2, Kalrn, Kcmf1, Kcnj8, Kcnk5, Kctd15, Kdelr3, Kdsr, Khdrbs3, Kif11, Kif18b, Kif1a, Kif20a, Kif20b, Kif22, Kif23, Kif4, Kitl, Klc3, Klf10, Klf12, Klf2, Klf4, Klhl13, Klhl8, Kntc1, Kpnb1, Kras, Krt18, Krt8, Ktn1, Lama1, Lama2, Lama5, Lamb2, Lats2, Lbh, Lclat1, Lcn2, Lcp1, Ldb2, Ldb3, Ldhb, Lgals3, Lgals8, Lhfpl2, Lifr, Lims2, Lin7c, Llgl2, Lmcd1, Lmo2, Lmod1, Lonrf3, Lox, Loxl1, Loxl2 (PMID 17484886)
- Loxl4, Lpar1, Lpin2, Lpl, Lrp4, Lrp8, Lrpap1, Lrrc4c, Lrrn3, Lsm4, Lss, Ltbp3, Ltbp4, Lum, Lxn, Ly6a, Ly6e, Lynx1, Lypd1, Lyst, Lyz1, Lyz2, Lztr1, Mad2l1, Magee1, Mamdc2, Man2b1, Man2b2, Manba, Map1lc3a, Map1lc3b, Map2, Map3k14, Map6, Mapk12, Mapk3, Mapk8ip1, Mapt, Mark1, Masp1, Matr3, Mbd1, Mcc, Mcm10, Mcm4, Mcm5, Mcm6, Mcm7, Mecp2, Mef2c, Meg3, Melk, Mertk, Mettl2, Mfap5, Mfge8, Mgmt, Mgp, Mgst3, Mical1, Mipol1, Mki67, Mlana, Mmp10, Mmp12, Mmp13, Mmp17, Mmp23, Mmp3, Mmrn1, Mn1, Mr1, Mrap, Mrc2, Mreg, Mrpl23, Mrpl38, Mrps22, Mrps28, Mrps5, Mrps6, Mrtfa, Msc, Msh3, Msrb1, Msrb2, Mtf2, Mthfd1, Mtmr11, Mtus1, Mxd4, Mxra7, Myh10, Myh11, Myh9, Myl9, Myo10, Myo18a, Myo1d, Naalad2, Nadk, Nap1l5, Narf, Nav3, Ncam1, Ncapg, Ncapg2, Nucleolin, Ndn, Ndrg2, Ndrg3, Ndrg4, Ndufs4, Nectin3, Nedd4l, Nedd9, Nek2, Neo1, Neto1, Neu3, Neurl2, Nexn, Nfib, Nfkbia, Nfkbiz, Ngdn, Nherf1, Nid2, Nin, Nit1, Nkain1, Nkd2, Nmi, Nnat, Nnmt, Npas2, Npr2, Npr3, Nqo1, Nr1d1, Nr1d2, Nr3c1, Nradd, Nrp1, Nrp2, Nrxn1, Nrxn2, Nsun5, Nt5dc2, Nt5e (PMID 17484886)
- Ntm, Ntn1, Ntn4, Nuak1, Nubp1, Nudt18, Nudt4, Nudt7, Nudt9, Nupr1, Nusap1, Nxn, Oas1a, Oasl1, Ogg1, Ogn, Olfml1, Olfml2b, Oplah, Optn, Orc4, Osgin1, Otud7b, P2rx7, P2ry14, P4ha2, Pald1, Paqr7, Parp8, Parvb, Pbk, Pbxip1, Pcdhb16, Pck2, Pcolce, Pcolce2, Pcsk5, Pde4b, Pde7b, Pdgfc, Pdgfd, Pdgfra, Pdk4, Pdlim2, Pdlim5, Pdlim7, Pdp1, Pdpn, Peg3, Per2, Pfkp, Pgd, Pggt1b, Pgls, Pgm2l1, Phactr2, Phf1, Phldb2, Phtf2, Pigk, Pilra, Pknox1, Pkp4, Pla1a, Pla2g4a, Pla2r1, Plaat3, Plac9, Plagl1, Plcd1, Plcg2, Plekha2, Plekhf2, Plk1, Plod2, Plpp1, Plscr2, Plscr4, Pltp, Plxdc1, Plxdc2, Plxnc1, Plxnd1, Pmepa1, Pmp22, Pnisr, Poc1b, Poglut3, Pole, Pole2, Pomt2, Pon3, Popdc2, Ppic, Ppid, Ppm1l, Ppp1r14a, Ppp1r3d, Ppp2r5a, Ppt1, Prc1, Prdm6, Prdx6, Prelp, Srgn, Prickle1, Prkaa2, Prkab2, Prkag2, Prkar1b, Prkar2a, Prkar2b, Prkd1, Prkd3, Prkg1, Prmt3, Procr, Prokr1, Pros1, Prrg3, Prrx1, Prrx2, Psmb6, Psmb8, Psmg4, Psrc1, Ptbp2, Ptger4, Ptgfrn, Ptgis, Ptgr1, Ptgs1, Pth1r, Ptpn13, Ptpn14, Ptprf, Ptprj, Ptprk, Ptprn, Pttg1, Pxmp4, Pygl, Qki, Qpct, Rab15, Rab27b, Rab29, Rab30, Rab32, Rab3d (PMID 17484886)
- Rab3ip, Rabgap1l, Rabif, Racgap1, Rad23a, Rad51, Rad51ap1, Rai2, Ramp1, Ramp2, Ranbp1, Rap1gap2, Rapsn, Rarb, Rarres2, Rasl11b, Rassf3, Rbbp6, Rbks, Rbms3, Rbmx, Rbp1, Rbp4, Rcc1l, Rcn3, Rcor3, Rdh10, Reck, Reln, Retreg1, Rfc5, Rftn1, Rgma, Rgs3, Rgs5, Rhobtb3, Rhou, Rida, Ripk3, Rnase4, Rnasel, Rnd3, Rnf128, Rnf13, Rnf19b, Rnh1, Ror1, Rora, Rpa1, Rpa2, Rpl14, Rpl22l1, Rpp25, Rps6ka2, Rps6ka6, Rrm1, Rrm2, Rsad2, Rspo3, Rtn1, Rtn2, Rtn4, Runx2, S100a1, S100a10, S100a13, S100a16, S100a4, S100a6, Saa3, Sap18, Saraf, Sat2, Sbsn, Scd1, Scd2, Scel, Schip1, Scrn1, Scrn3, Sdc1, Sdc2, Sdc3, Sdc4, Sdsl, Selenbp1, Selenom, Sema4c, Sema6d, Septin4, Serac1, Serf2, Serhl, Serinc3, Serinc5, Serpina1b, Serpina3c, Serpina3n, Serpinb1b, Serpinb9, Serpinb9b, Serpine2, Serpinf1, Serping1, Sertad4, Sesn3, Set, Sfpq, Sft2d2, Sgce, Sgms1, Sgo1, Sgsm2, Shcbp1, Shisa2, Shisa5, Shmt1, Sinhcaf, Sipa1l1, Sirpa, Slc11a1, Slc15a3, Slc16a2, Slc16a3, Slc19a2, Slc1a4, Slc1a5, Slc1a6, Slc20a2, Slc22a4, Slc23a2, Slc24a3, Slc25a5, Slc2a1, Slc2a10, Slc2a13, Slc37a3, Slc39a14, Slc41a2, Slc43a1, Slc44a2, Slc45a3, Slc4a4, Slc6a8, Slc7a1, Slc7a3, Slc9a9, Slco2a1, Slco3a1, Slco4a1, Slfn2, Slfn9 (PMID 17484886)
- Smad6, Smarca1, Smarcb1, Smoc2, Smpdl3a, Smpdl3b, Smurf1, Smyd4, Sned1, Snrpn, Snx18, Snx24, Snx30, Sod2, Sod3, Sorbs2, Sox4, Sox5, Sp100, Sparc, Sparcl1, Spc24, Spc25, Spcs3, Spdl1, Spint2, Spon2, Spp1, Spred1, Spsb4, Spta1, Srpk2, Srr, Srxn1, Ssh1, Ssr1, St3gal1, St3gal4, St3gal5, St6gal1, St6galnac2, Stag1, Stard10, Steap4, Stim1, Stk11ip, Stmn1, Stom, Ston1, Stx3, Stxbp5, Sucnr1, Susd2, Svep1, Synpo, Syt9, Tacc3, Taf7, Taldo1, Tap1, Tap2, Tapbp, Tbc1d16, Tbc1d2b, Tbl1xr1, Tbxas1, Tcf19, Tcf7, Tcn2, Tcra, Tead4, Tfdp2, Tfpi2, Tgfa, Tgfb2, Tgfb3, Tgfbi, Tgfbr3, Thbs2, Thbs3, Thra, Thsd7a, Thy1, Timeless, Timp1, Timp2, Timp3, Tinf2, Tk1, Tlcd4, Tlcd5, Tlr4, Tm2d2, Tm4sf1, Tm4sf4, Tm7sf2, Tmbim1, Tmed1, Tmem106b, Tmem132a, Tmem138, Tmem160, Tmem176a, Tmem202, Tmem37, Tmem43, Tmem45a, Tmem70, Tmem98, Tmt1a, Tnc, Tnfrsf1b, Tnfsf13, Tnnt2, Tnxb, Tob2, Tom1l1, Tor2a, Tpd52, Tpm1, Tpm2, Tpx2, Trappc6a, Trf, Trim2, Trip13, Trp53i11, Trp53inp2, Tsc22d1, Tshz1, Tshz2, Tslp, Tspan17, Tspan7, Tsr2, Ttc7, Ttk, Ttr, Tuft1, Tulp4, Txnrd3, Tyms, Uba7, Ube2c, Ube2t, Uck2, Uggt2, Ugp2, Ugt1a2, Uhrf1 (PMID 17484886)
- Unc5a, Upk1b, Urm1, Usp6nl, Vamp2, Vasn, Vcam1, Vegfc, Vgll3, Vipr1, Wdhd1, Wdr36, Wdr45, Wdr46, Wdr6, Wdr77, Wfdc1, Wnt9a, Wt1, Wwox, Xdh, Xpc, Ypel5, Zbp1, Zc2hc1a, Zcchc24, Zdhhc14, Zdhhc16, Zdhhc2, Zeb2, Zfhx4, Zfp503, Zfp618, Zfp653, Zfp697, Zfp704, Zfpm2, Zmynd8, Znrf1, Zwilch, Zwint (PMID 17484886)
- A2ml1, Aacs, Abcd2, Acaca, Acly, Adgre1, Aif1, Alas1, Angptl8, Apcs, Asah1, Asl, Asns, Atf5, Atg14, Atp5if1, B3galnt2, Blvra, Calhm6, Cbr1, Ccl9, Cd36, Cd52, Cd5l, Cdh1, Cdkn2c, Ceacam1, Cenpa, Ces1g, Ces2e, Ces2g, Coq8a, Csf1r, Cyb561, Cyp4a14, Dck, Dhcr24, Dpy30, Dsp, Eef1akmt1, Egr1, Eif4ebp3, Fasn, Foxo3, Gbp8, Gck, Gde1, Rgs16, Gimap9, Gins4, Gnl3, Got1, Gpsm2, Grem2, Gstm3, H2az1, H2bc21, Haus1, Haus4, Herpud1, Hexb, Hjv, Hmgcr, Ifi30, Ift70b, Itih5, Klf9, Lasp1, Lect2, Lgals1, Lpin1, Lrat, Marcks, Mettl15, Mfsd2a, Mndal, Mpeg1, Msh6, Mterf2, Myl12b, Nlrp12, Noct, Npc1, Odc1, Pkhd1, Plgrkt, Ppp1r3g, Pprc1, Ptprc, Rpap3, Sdf2l1, Selenoh, Serpina4-ps1, Serpina9, Sgk1, Sigmar1, Slc16a12, Slc22a7, Slc25a33, Slc25a47, Slc38a2, Sumo3, Susd1, Tat, Tmem184c, Tmem218, Tmsb4x, Tuba4a, Txnip, Tyrobp, Unc119b, Vim, Xpo1, Zpr1 (PMID 31919559)
- Aldh1b1, Colec12, Cyp2c55 (PMID 27339419)
- Acta2, Col1a1 (PMID 34752167)
- Clec10a, Mmp2 (PMID 24639359)
- Aldh1l1 (PMID 17109383)
- Arg1 (PMID 26639393)
- Habp2 (PMID 11510480)
- Stx2 (PMID 16480920)

Carbon Tetrachloride results in increased expression of protein:
- Ccl1, Ccl9, Csf1r, Cxcl5, Il7, Lep, Tnfrsf1a, Tnfrsf1b, Xcl1 (PMID 29987408)
- Ccnd2, Gli1, Gli2, Ihh, Mki67, Shh, Smo (PMID 31816328)
- Col3a1, Ctnnb1, Egfr, Fn1, Nlrp3, Pdgfrb (PMID 27477297)
- Bad, Edn1, Egf, Hgf, Trp53 (PMID 25445725)
- Ccl5, Il13, Il17a, Il2, Il5 (PMID 17412915)
- Ddc, Fis1, Htr2a, Maoa, Tph1 (PMID 35202708)
- Adgre1, Ccl2, Ccr2, Itgam (PMID 22206755)
- Aldh1b1, Aldh2, Cps1, Gstm1 (PMID 15650968)
- Alox5, Bcl2, Cd68, Il1b (PMID 25432964)
- Ccnb1, E2f1, Mcm7, Rbl1 (PMID 19887370)
- Chrm1, Chrm3, Chrm5, Nqo1 (PMID 32234387)
- Ifng, Il10, Il4, Tnfsf10 (PMID 17038628)
- Abcb11, Abcc3, Keap1 (PMID 29964319)
- Abcc1, Abcc2, Abcc4 (PMID 16177239)
- Adam8, Cyp1a2, Vegfa (PMID 24646716)
- Calca, Lbp, Myd88 (PMID 31697926)
- Ccnd1, Il6, Tnf (PMID 12730884)
- Cd34, Kdr, Pecam1 (PMID 33549628)
- Cdh2, Shc1, Vim (PMID 32659284)
- Cebpd, Ddit3, Sqstm1 (PMID 31919559)
- Mmp13, Ptgs2, Timp1 (PMID 16508911)
- Mmp13, Mmp2, Mmp9 (PMID 17944888)
- Bak1, Casp3 (PMID 23279844)
- Cltc, Dab2 (PMID 29044176)
- Dvl2, Wnt4 (PMID 33640489)
- Fas, Fasl (PMID 18291569)
- Fos, Jun (PMID 20589743)
- Got1, Il1a (PMID 37894611)
- Gpt, Gpt2 (PMID 19085960)
- Hrc, Smad3 (PMID 33309619)
- Mt1, Mt2 (PMID 20371262)
- Pink1, Prkn (PMID 35405287)
- Rela, Tnfrsf12a (PMID 18038451)
- Tlr2, Tlr4 (PMID 21291945)
- Acta2 (PMID 11481614)
- Afp (PMID 16965562)
- Alb (PMID 12560238)
- Arrb2 (PMID 39197505)
- Bax (PMID 24973641)
- Bcl2l11 (PMID 17482686)
- Birc5 (PMID 17484886)
- C5ar1 (PMID 38042390)
- Casp8 (PMID 24530446)
- Ccn2 (PMID 17565644)
- Cdkn1a (PMID 12759355)
- Col1a1 (PMID 15056808)
- Col1a2 (PMID 33069761)
- Cxcl1 (PMID 16118408)
- Cxcl10 (PMID 27042213)
- Cybb (PMID 39500482)
- Cyp2e1 (PMID 17610925)
- Cyp4a14 (PMID 36368619)
- Des (PMID 14739096)
- Dnm1l (PMID 30368983)
- Esrrg (PMID 34191077)
- Farp2 (PMID 17109383)
- Foxm1 (PMID 25747392)
- Fpr1 (PMID 17610505)
- Gclc (PMID 10915739)
- Gfap (PMID 19747501)
- Gpx4 (PMID 30551460)
- Havcr1 (PMID 23845967)
- Hdac2 (PMID 27396813)
- Hif1a (PMID 36126797)
- Hmox1 (PMID 17917259)
- Hspa5 (PMID 30538632)
- Hspb1 (PMID 12899939)
- Ido1 (PMID 32289347)
- Il22 (PMID 15122762)
- Klf11 (PMID 25912033)
- Kras (PMID 38348705)
- Lgals3 (PMID 16549783)
- Mcam (PMID 17273784)
- Myc (PMID 29535048)
- Nfe2l2 (PMID 22902988)
- Ngf (PMID 14578185)
- Nlrc5 (PMID 26806094)
- Nos2 (PMID 16874658)
- Notch2 (PMID 12500195)
- Nupr1 (PMID 15962327)
- Parp1 (PMID 27318789)
- Pcna (PMID 14999682)
- Pdgfb (PMID 32956689)
- Postn (PMID 32344006)
- Ptpn1 (PMID 26739621)
- Rhoa (PMID 34029542)
- S100a4 (PMID 16818635)
- Serpine1 (PMID 27151496)
- Slc6a6 (PMID 36310519)
- Sox9 (PMID 32579217)
- Spp1 (PMID 15070743)
- Stx2 (PMID 16246199)
- Tgfb1 (PMID 12586293)
- Tgfbr1 (PMID 26337812)
- Timp2 (PMID 16539848)
- Trp53bp2 (PMID 31513885)
- Vwf (PMID 14716496)
- Wwtr1 (PMID 38992766)
- Xbp1 (PMID 25827057)
- Yap1 (PMID 32996673)

Carbon Tetrachloride results in decreased expression of protein:
- Ca3, Dmgdh, Fgb, Sardh, Selenbp1 (PMID 17109383)
- Aldh1l1, Selenbp2, Serpina3k, Trf (PMID 15650968)
- mt-Atp6, mt-Cytb, Mfn1, mt-Nd1 (PMID 35202708)
- Lgals3, Rab10, Samhd1 (PMID 29044176)
- Abcc3, Slc10a1 (PMID 16177239)
- Bcl2, Cat (PMID 23994094)
- Cdo1, Csad (PMID 36310519)
- Chrm2, Chrm4 (PMID 32234387)
- Gclc, Gclm (PMID 27477297)
- Hmox1, Sod1 (PMID 37894611)
- Nfe2l2, Nqo1 (PMID 29964319)
- Nfkbia, Nr1h2 (PMID 24802811)
- Ocln, Tjp1 (PMID 31697926)
- Actb (PMID 18395095)
- Adipoq (PMID 14724832)
- Alb (PMID 27318789)
- Apob (PMID 17405876)
- Cdh1 (PMID 32659284)
- Cdkn1b (PMID 12759355)
- Cebpa (PMID 20438794)
- Cyp1a2 (PMID 16445600)
- Cyp2e1 (PMID 12466116)
- Foxf1 (PMID 12500195)
- Glp1r (PMID 32956689)
- Gsk3b (PMID 33640489)
- Hnf4a (PMID 31919559)
- Hnf4a (PMID 25566828)
- Il2 (PMID 15133898)
- Il23a (PMID 24973641)
- Lpin1 (PMID 27345520)
- Mmp9 (PMID 19747501)
- Nampt (PMID 34752167)
- Nos3 (PMID 18429990)
- Pparg (PMID 28428136)
- Rbl2 (PMID 19887370)
- Senp2 (PMID 29535048)
- Septin9 (PMID 27939986)
- Serpinh1 (PMID 14993737)
- Sirt1 (PMID 26435214)
- Sirt2 (PMID 32063085)
- Sirt3 (PMID 30368983)
- Txn1 (PMID 34029542)

Carbon Tetrachloride results in increased activity of protein:
- Casp9, Cyp2e1 (PMID 25445725)
- Got1, Ldha (PMID 37573684)
- Mmp2, Mmp9 (PMID 14999682)
- Alpl (PMID 18436364)
- Casp3 (PMID 14578185)
- Casp8 (PMID 18291569)
- Cat (PMID 18022343)
- Cdk2 (PMID 19887370)
- F2 (PMID 12297134)
- Ggt1 (PMID 38348705)
- Glud1 (PMID 26639393)
- Got2 (PMID 36526012)
- Gpt (PMID 10355542)
- Gpt2 (PMID 19085960)
- Habp2 (PMID 11510480)
- Mpo (PMID 24717679)
- Nfe2l2 (PMID 30203046)
- Nos2 (PMID 24975834)
- Rela (PMID 18397230)
- Sod1 (PMID 19747501)
- Sord (PMID 17177172)
- Stat3 (PMID 12730884)
- Stat5b (PMID 30114225)
- Txnrd1 (PMID 18215477)

Carbon Tetrachloride results in increased phosphorylation of protein:
- Cdc25a, Cdc25c, Chek2, H2ax (PMID 36526012)
- Eif2ak3, Eif2s1, Ern1 (PMID 25827057)
- Jak1, Stat1 (PMID 28428136)
- Jak2, Msn (PMID 34029542)
- Mapk1, Mapk3 (PMID 17482686)
- Mapk8, Mapk9 (PMID 20589743)
- Smad2, Smad3 (PMID 26337812)
- Akt1 (PMID 27865854)
- Egfr (PMID 37003405)
- Lats1 (PMID 32996673)
- Map2k1 (PMID 32956689)
- Nfkbia (PMID 26218279)
- Rb1 (PMID 12759355)
- Rela (PMID 24975834)
- Stat3 (PMID 14999682)

Carbon Tetrachloride results in decreased activity of protein:
- Cat (PMID 12744658)
- Cp (PMID 39367970)
- Cyp2e1 (PMID 17038628)
- Gclc (PMID 10915739)
- Glul (PMID 26639393)
- Gsr (PMID 24717679)
- Mttp (PMID 17405876)
- Sod1 (PMID 21095217)
- Sod2 (PMID 30368983)

Carbon Tetrachloride results in increased secretion of protein:
- Got1, Gpt (PMID 25747392)
- Il1b, Tnf (PMID 20079818)
- Il6, Tgfb2 (PMID 34191077)
- Il10 (PMID 24973641)

Carbon Tetrachloride results in increased expression of:
- Acta2, Fn1, Tgfb1 (PMID 20821823)
- Cxcl2 (PMID 30056145)

Carbon Tetrachloride affects the expression of protein:
- Aldh1l1 (PMID 17109383)
- Col18a1 (PMID 17574579)
- Stx2 (PMID 16480920)

Carbon Tetrachloride results in increased cleavage of protein:
- Casp3, Casp8 (PMID 25432964)
- Casp9 (PMID 35202708)

Carbon Tetrachloride results in increased degradation of protein:
- Mttp (PMID 17405876)
- Nfkbia (PMID 12730884)

Carbon Tetrachloride affects the localization of protein:
- Nfe2l2 (PMID 23341968)
- Rela (PMID 26218279)

Carbon Tetrachloride results in increased localization of protein:
- Nfe2l2 (PMID 18078705)
- Rela (PMID 12730884)

Carbon Tetrachloride results in decreased phosphorylation of protein:
- Acaca (PMID 27916511)

Carbon Tetrachloride results in increased lipidation of protein:
- Map1lc3b (PMID 35405287)

Carbon Tetrachloride results in decreased expression of:
- Mir345 (PMID 36126797)

Carbon Tetrachloride affects the phosphorylation of protein:
- Zhx2 (PMID 33866181)

Carbon Tetrachloride results in increased methylation of gene:
- Septin9 (PMID 27939986)

Carbon Tetrachloride results in decreased expression of protein modified form:
- Smad2 (PMID 25566828)

Carbon Tetrachloride results in increased splicing of mRNA:
- Xbp1 (PMID 30538632)

Interactions in context:
- AADAC protein affects the reaction [Carbon Tetrachloride results in decreased activity of CP protein] (PMID 39367970)
- AADAC protein affects the reaction [Carbon Tetrachloride results in increased expression of GPT protein] (PMID 39367970)
- AADAC protein affects the reaction [Carbon Tetrachloride results in increased expression of HMOX1 mRNA] (PMID 39367970)
- AADAC protein affects the susceptibility to Carbon Tetrachloride (PMID 39367970)
- [AADAC protein affects the susceptibility to Carbon Tetrachloride] which affects the abundance of Malondialdehyde (PMID 39367970)
- [AADAC protein affects the susceptibility to Carbon Tetrachloride] which affects the expression of GPT protein (PMID 39367970)
- Deferoxamine affects the reaction [AADAC protein affects the reaction [Carbon Tetrachloride results in increased expression of GPT protein]] (PMID 39367970)
- Deferoxamine affects the reaction [AADAC protein affects the reaction [Carbon Tetrachloride results in increased expression of HMOX1 mRNA]] (PMID 39367970)
- ABCB11 inhibits the reaction [NR1H4 gene mutant form promotes the reaction [Carbon Tetrachloride results in increased expression of CCL2 mRNA]] (PMID 28505368)
- ABCB11 inhibits the reaction [NR1H4 gene mutant form promotes the reaction [Carbon Tetrachloride results in increased expression of SERPINE1 mRNA]] (PMID 28505368)
- ABCB11 inhibits the reaction [NR1H4 gene mutant form promotes the reaction [Carbon Tetrachloride results in increased expression of TNF mRNA]] (PMID 28505368)
- alisol B 23-acetate promotes the reaction [Carbon Tetrachloride results in increased expression of ABCB11 mRNA] (PMID 25747392)
- Chenodeoxycholic Acid promotes the reaction [Carbon Tetrachloride results in increased expression of ABCB11 mRNA] (PMID 25747392)
- ginsenoside Rg1 promotes the reaction [Carbon Tetrachloride results in increased expression of ABCB11 protein] (PMID 29964319)
- [PANX1 protein co-treated with Carbon Tetrachloride] affects the expression of ABCB1A mRNA (PMID 29987408)
- alisol B 23-acetate promotes the reaction [Carbon Tetrachloride results in increased expression of ABCC2 mRNA] (PMID 25747392)
- Chenodeoxycholic Acid promotes the reaction [Carbon Tetrachloride results in increased expression of ABCC2 mRNA] (PMID 25747392)
- ginsenoside Rg1 promotes the reaction [Carbon Tetrachloride results in increased expression of ABCC2 protein] (PMID 29964319)
- Tretinoin inhibits the reaction [Carbon Tetrachloride results in increased expression of ABCC2 protein] (PMID 29964319)
- Tretinoin inhibits the reaction [ginsenoside Rg1 promotes the reaction [Carbon Tetrachloride results in increased expression of ABCC2 protein]] (PMID 29964319)
- ginsenoside Rg1 promotes the reaction [Carbon Tetrachloride results in increased expression of ABCC3 protein] (PMID 29964319)
- Tretinoin inhibits the reaction [Carbon Tetrachloride results in increased expression of ABCC3 protein] (PMID 29964319)
- Tretinoin inhibits the reaction [ginsenoside Rg1 promotes the reaction [Carbon Tetrachloride results in increased expression of ABCC3 protein]] (PMID 29964319)
- [Carbon Tetrachloride co-treated with Ethanol] results in increased expression of ABCC4 mRNA (PMID 30517762)
- ginsenoside Rg1 promotes the reaction [Carbon Tetrachloride results in increased expression of ABCC4 protein] (PMID 29964319)
- [Carbon Tetrachloride co-treated with Ethanol] results in increased expression of ABCC5 mRNA (PMID 30517762)
- [Carbon Tetrachloride co-treated with Tamoxifen] affects the expression of ABCG2 mRNA (PMID 29974145)
- [PANX1 protein co-treated with Carbon Tetrachloride] affects the expression of ABHD14B mRNA (PMID 29987408)
- [Carbon Tetrachloride co-treated with Ethanol] results in increased expression of ABR mRNA (PMID 30517762)
- Drugs, Chinese Herbal inhibits the reaction [Carbon Tetrachloride results in decreased phosphorylation of ACACA protein] (PMID 27916511)
- Plant Extracts inhibits the reaction [Carbon Tetrachloride results in decreased phosphorylation of ACACA protein] (PMID 27916511)
- alisol B inhibits the reaction [[Dietary Fats co-treated with Carbon Tetrachloride] results in increased expression of ACADL mRNA] (PMID 35745142)
- [Dietary Fats co-treated with Carbon Tetrachloride] results in increased expression of ACADL mRNA (PMID 35745142)
- alisol B inhibits the reaction [[Dietary Fats co-treated with Carbon Tetrachloride] results in increased expression of ACOX1 mRNA] (PMID 35745142)
- [Carbon Tetrachloride co-treated with Ethanol] results in decreased expression of ACOX1 mRNA (PMID 30517762)
- [Dietary Fats co-treated with Carbon Tetrachloride] results in increased expression of ACOX1 mRNA (PMID 35745142)
- [Carbon Tetrachloride co-treated with Ethanol] results in decreased expression of ACSS2 mRNA (PMID 30517762)
- 2-cyano-3,12-dioxooleana-1,9(11)-dien-28-oic acid ethyl amide inhibits the reaction [Carbon Tetrachloride results in increased expression of ACTA2 mRNA] (PMID 26443840)
- 3-methylquercetin inhibits the reaction [Carbon Tetrachloride results in increased expression of ACTA2 protein] (PMID 27151496)
- 5-(3-(4-(4-benzylpiperazin-1-yl)-N-(4-phenylthiazol-2-yl))propanamide inhibits the reaction [Carbon Tetrachloride results in increased expression of ACTA2 protein] (PMID 35101388)
- acanthoic acid inhibits the reaction [Carbon Tetrachloride results in increased expression of ACTA2 protein] (PMID 24802811)
- AGTR1A protein affects the reaction [Carbon Tetrachloride results in increased expression of ACTA2 protein] (PMID 12890498)
- AGTR2 gene mutant form promotes the reaction [Carbon Tetrachloride results in increased expression of ACTA2 mRNA] (PMID 16774739)
- alisol B 23-acetate inhibits the reaction [Carbon Tetrachloride results in increased expression of ACTA2 mRNA] (PMID 37573684)
- alisol B 23-acetate inhibits the reaction [Carbon Tetrachloride results in increased expression of ACTA2 protein] (PMID 37573684)
- alisol B inhibits the reaction [[Dietary Fats co-treated with Carbon Tetrachloride] results in increased expression of ACTA2 protein] (PMID 35745142)
- Anthocyanins inhibits the reaction [Carbon Tetrachloride results in increased expression of ACTA2 protein] (PMID 30056145)
- ANXA6 mRNA affects the reaction [Carbon Tetrachloride results in increased expression of ACTA2 protein] (PMID 35483553)
- ARRB2 protein affects the reaction [Carbon Tetrachloride results in increased expression of ACTA2 protein] (PMID 39197505)
